Model for the role of Hrr25 and SBF (Swi4/Swi6) in the transcriptional response to DNA damage
Role of the casein kinase I isoform, Hrr25, and the cell cycle-regulatory transcription factor, SBF, in the transcriptional response to DNA damage in Saccharomyces cerevisiae. Yuen Ho, et al. Proc Natl Acad Sci U S A. 1997 Jan 21;94(2):581-586. PMC19556, F5

Model for the role of Hrr25 and SBF (Swi4/Swi6) in the transcriptional response to DNA damage. The Hrr25 protein kinase is proposed to phosphorylate Swi6 in response to DNA damage. An Hrr25-independent pathway may also function through Swi4. These two pathways serve to activate SBF to promote the transcriptional induction of repair genes. See text for details.
